Regulon: VanR regulon
Species: Bradyrhizobium sp. BTAi1
Database: RegPrecise 3
Biological process: Vanillate utilization
Effector: Vanillate
Regulator family: GntR/Others
Regulator locus tag: BBta_2185
Regulog: VanR - Rhizobiales
Regulator type: Transcription factor
Regulation mode: repressor
Size: 3 genes in 1 operons
Method: comparative genomics reconstruction; positions are relative to the first gene's start codon

Regulated operons:
Operon BBta_2184-vanR-BBta_2186
  Sites: TGTATACC at -132 (score 4.1); TGTATACA at -68 (score 4.9)
  BBta_2184: Vanillate O-demethylase oxygenase subunit (EC 1.14.13.82)
  vanR (BBta_2185): Transcriptional regulator for ferulate or vanillate catabolism, GntR family
  BBta_2186: Flavodoxin reductases (ferredoxin-NADPH reductases) family 1; Vanillate O-demethylase oxidoreductase (EC 1.14.13.-)
